Organism: Haemophilus ducreyi (strain 35000HP / ATCC 700724)

Sub-pathway: D-glyceraldehyde 3-phosphate and glycerone phosphate from D-glucose
Step 2 of 4: Glucose-6-phosphate isomerase, gene pgi (HD_0418), UniProt Q7VNR9, EC 5.3.1.9
  alpha-D-glucose 6-phosphate = beta-D-fructose 6-phosphate [RHEA:11816]
  Location: Cytoplasm
  Evidence for the pathway: by sequence model
Step 3 of 4: ATP-dependent 6-phosphofructokinase, gene pfkA (HD_0465), UniProt Q8GNC1, EC 2.7.1.11
  beta-D-fructose 6-phosphate + ATP = beta-D-fructose 1,6-bisphosphate + ADP + H(+) [RHEA:16109]
  Cofactors: Mg(2+)
  Regulation: Allosterically activated by ADP and other diphosphonucleosides, and allosterically inhibited by phosphoenolpyruvate.
  Location: Cytoplasm
  Function: Catalyzes the phosphorylation of D-fructose 6-phosphate to fructose 1,6-bisphosphate by ATP, the first committing step of glycolysis.
  Evidence for the pathway: by sequence model

Sub-pathway: D-glyceraldehyde 3-phosphate from glycerone phosphate
Step 1 of 1: Triosephosphate isomerase, gene tpiA (HD_0762), UniProt Q7VN27, EC 5.3.1.1
  D-glyceraldehyde 3-phosphate = dihydroxyacetone phosphate [RHEA:18585]
  Location: Cytoplasm
  Evidence for the pathway: by sequence model

Sub-pathway: pyruvate from D-glyceraldehyde 3-phosphate
Step 2 of 5: Phosphoglycerate kinase, gene pgk (HD_0865), UniProt Q7VMV0, EC 2.7.2.3
  (2R)-3-phosphoglycerate + ATP = (2R)-3-phospho-glyceroyl phosphate + ADP [RHEA:14801]
  Location: Cytoplasm
  Evidence for the pathway: by sequence model
Step 3 of 5: 2,3-bisphosphoglycerate-dependent phosphoglycerate mutase, gene gpmA (HD_1659), UniProt Q7VL28, EC 5.4.2.11
  (2R)-2-phosphoglycerate = (2R)-3-phosphoglycerate [RHEA:15901]
  Function: Catalyzes the interconversion of 2-phosphoglycerate and 3-phosphoglycerate.
  Evidence for the pathway: by sequence model
Step 4 of 5: Enolase, gene eno (HD_0477), UniProt Q7VNM6, EC 4.2.1.11
  (2R)-2-phosphoglycerate = phosphoenolpyruvate + H2O [RHEA:10164]
  Cofactors: Mg(2+)
  Location: Cytoplasm. Secreted. Cell surface
  Function: Catalyzes the reversible conversion of 2-phosphoglycerate (2-PG) into phosphoenolpyruvate (PEP). It is essential for the degradation of carbohydrates via glycolysis.
  Evidence for the pathway: by sequence model

Pathway: glycolysis (carbohydrate degradation) in Haemophilus ducreyi (strain 35000HP / ATCC 700724).
